# gluconolactonase
KEGG ortholog K01053
Symbol: gnl, RGN
EC: 3.1.1.17

[Reactions catalysed]
  D-Glucono-1,5-lactone + H2O <=> D-Gluconic acid (R01519)
  L-Gulono-1,4-lactone + H2O <=> L-Gulonate (R02933)
  epsilon-Caprolactone + H2O <=> 6-Hydroxyhexanoic acid (R03751)

[Pathways]
  Pentose phosphate pathway (map00030)
  Ascorbate and aldarate metabolism (map00053)
  Caprolactam degradation (map00930)
  Metabolic pathways (map01100)
  Biosynthesis of secondary metabolites (map01110)
  Microbial metabolism in diverse environments (map01120)
  Carbon metabolism (map01200)
  Degradation of aromatic compounds (map01220)
  Biosynthesis of cofactors (map01240)

[Modules]
  Ascorbate biosynthesis, animals, glucose-1P => ascorbate (M00129)

[Functional classification]
  KEGG Orthology (KO) > Brite Hierarchies > Protein families: signaling and cellular processes > Exosome
  Enzymes > 3. Hydrolases > 3.1  Acting on ester bonds > 3.1.1  Carboxylic-ester hydrolases > 3.1.1.17  gluconolactonase
  Exosome > Exosomal proteins > Exosomal proteins of haemopoietic cells  (B-cell, T-cell, DC-cell, reticulocyte, and mast cell)

[Genes in model organisms]
  Homo sapiens (human): RGN
  Mus musculus (house mouse): Rgn
  Rattus norvegicus (rat): Rgn
  Danio rerio (zebrafish): rgn

[Cross-references]
  COG: COG3386
  GO: 0004341

[References]
  Kanagasundaram V and Scopes R. Isolation and characterization of the gene encoding gluconolactonase from Zymomonas mobilis. Biochim Biophys Acta 1171:198-200 (1992) PMID:1482681
